D-65476
Homo sapiens, Comparative Toxicogenomics Database, MeSH C463260

Interactions in context:
- FLT3 gene mutant form promotes the reaction [[D-65476 co-treated with Tretinoin] results in decreased expression of BIRC5 mRNA] (PMID 16473406)
- FLT3 gene mutant form promotes the reaction [[D-65476 co-treated with Tretinoin] results in decreased expression of BIRC5 protein] (PMID 16473406)

Effects on cell and tissue processes:
- D-65476 results in increased apoptotic process, in Granulocyte Precursor Cells, Cell Line, Tumor (PMID 16473406)
- Tretinoin promotes the reaction [D-65476 results in increased apoptotic process], in Granulocyte Precursor Cells, Cell Line, Tumor (PMID 16473406)
- D-65476 results in increased cell death, in Eosinophils, Cell Line, Tumor (PMID 17915318)
- Tretinoin promotes the reaction [D-65476 results in increased cell death], in Eosinophils, Cell Line, Tumor (PMID 17915318)
